Data on one enzyme class from the literature (BRENDA) (part 7 of 8)
Reaction: D-glucose + NAD(P)+ = D-glucono-1,5-lactone + NAD(P)H + H+

Stability:
- 0.05% SDS, no loss of activity, 0.1%, slow decrease; Saccharolobus solfataricus [Giardina 1986]
- 2 M urea, 24 h, room temperature, no loss of activity, slow decrease at 4 M; Saccharolobus solfataricus [Giardina 1986]
- 4 M guanidinium chloride, rapid inactivation; Saccharolobus solfataricus [Giardina 1986]
- 4 M urea, room temperature, 6 h, 100% activity; Thermoplasma acidophilum [Smith 1989]
- crude enzyme loses 90% activity after 3 days at 5°C; Bacillus sp. (in: Bacteria) [Yokota 1979]
- enzyme shows good stability at low water content and at low salt concentration in reverse micelles; Haloferax mediterranei [Pire 2004]
- glucose dehydrogenase isoenzymes are stabilized in presence of 2 M NaCl. The effect is especially large for GlcDH-III, which is the most unstable enzyme; Priestia megaterium [Nagao 1992]
- guanidinium chloride, mid-point of the denaturation curve is 0.65 or 0.63 M; Sus scrofa [Thompson 1983]
- H4-furan, rapid inactivation; Saccharolobus solfataricus [Giardina 1986]
- NaCl stabilizes the enzyme at alkline pH and elevated temperatures; Priestia megaterium [Baik 2003]
- purified enzyme is indefinitely stable in the frozen state or in solution at pH 6.5 containing 3 M NaCl and a protein concentration of more than 0.5 mg/ml. Diluted enzyme solutions can be stabilized to the same degree by adding 0.5% polyvinylpyrrolidone. Any reduction of the ionic strength of enzyme solution leads to an irreversible inactivation which can be only partially prevented by additrion of polyvinylpyrrolidone; Priestia megaterium [Pauly 1975]
- stability increases in the presence of glycerol; Bacillus subtilis [Ramaley 1983]
- unfolding of the enzyme in 8 M urea is strongly inhibited by high concentrations of NaCl; Priestia megaterium [Pauly 1977]
- unstable at low ionic strength, in 67 mM phosphate buffer enzyme activity decreases to 80% within 5 hours at pH 6.5 and 0.01 mg/ml protein, reduction to 57% at 40 mM phosphate, high concentration of NAD inhibit dissociation; Priestia megaterium [Maurer 1985, Pauly 1977]

Storage:
- -20°C, 20 mM phosphate buffer, pH 7.3, 1 mM 2-mercaptoethanol, 50% v/v glycerol, stable for at least 3 months; Corynebacterium sp. [Kobayashi 1980b]
- -20°C, 20% glycerol, 3 months; Bacillus subtilis [Fujita 1977]
- -20°C, 20% glycerol, 4 years, stable; Bacillus subtilis [Ramaley 1983]
- -20°C, 25 mM sodium phosphate buffer (pH 6.5) with 20% glycerol (w/v), 1 year, no loss of activity; Lysinibacillus sphaericus [Ding 2010]
- -80°C, in CPB buffer (pH 6.0), at least 4 months, no loss of activity; Bacillus amyloliquefaciens [Pongtharangkul 2015]
- 0°C, 67 mM KH2PO4, pH 6.5, 0.5 M NaCl, stable for a few months; Bacillus subtilis [Hilt 1991]
- 30°C, 25 mM sodium phosphate buffer (pH 6.5), 1 week; Lysinibacillus sphaericus [Ding 2010]
- 4°C, 20 mM MgCl2, 20% ethylene glycol, several months, stable; Saccharolobus solfataricus [Giardina 1986]
- 4°C, 50 mM sodium phosphate pH 6.5, 2 M NaCl, stable; Priestia megaterium [Nagao 1992]
- 4°C, 89% loss of activity after 4 days without stabilzing agent, complete stabilization by 10 mM NAD+ or 10 mM NADP+, and to a lesser extent by 800 mM NaCl. Partial stabilization by 800 MM (NH4)2SO4, 800 mM Na2SO4 or 800 mM dipicolinic acid; Bacillus sp. (in: Bacteria) [Yokota 1979]
- 5°C, crystalline preparation as suspension in ammonium sulfate, stable for 6 months; Gluconobacter oxydans [Adachi 1980]
- 5°C, crystalline preparation, in ammonium sulfate suspension, stable for several months; Gluconobacter oxydans [Adachi 1982]
- room temperature, 100 mM phosphate buffer at pH 7.0, 1 week, 30% loss of activity; Bacillus subtilis [Yun 2005]
- room temperature, 100 mM phosphate buffer at pH 7.0, 3 days, no loss of activity; Bacillus subtilis [Yun 2005]

Organic solvents:
- 1-hexanol (the enzyme exhibits an extreme tolerance towards 1-hexanol with 6%loss of activity at 10% (v/v)); Bacillus amyloliquefaciens [Pongtharangkul 2015]
- 1-phenylethanol (mutant enzymes Q252L/E170K/S100P and Q252L/E170K/K166R display a 2.9fold and 2.0fold improvement in tolerance against 1-phenylethanol, respectively, compared with mutant enzyme Q252L/E170K. The half-life (t1/2) of mutant enzyme Q252L/E170K/S100P/K166R in the presence of 10% (v/v) 1-phenylethanol is prolonged from 70.4 min to 319 min, representing a 4.5fold increase compared with mutant enzyme Q252L/E170K. The chemical tolerance of mutant enzyme Q252L/E170K/S100P/K166R/V72I and mutant enzyme Q252L/E170K/S100P/K166R/K137R against 10% (v/v) 1-phenylethanol is increased by 5.6fold and 6.7fold, respectively, compared with mutant enzyme Q252L/E170K); Priestia megaterium [Qian 2020]
- 2-hexanol (the enzyme exhibits an extreme tolerance towards 2-hexanol with 7%loss of activity at 50% (v/v)); Bacillus amyloliquefaciens [Pongtharangkul 2015]
- Acetone (30%: nearly 100% activity after 1h at 25°C); Lysinibacillus sphaericus [Ding 2010]
- Acetone (50% v/v, room temperature, 6 h, stable); Thermoplasma acidophilum [Smith 1989]
- Acetone (50%, 24 h, room temperature, no loss of activity); Saccharolobus solfataricus [Giardina 1986]
- Acetone (enzyme exhibited high tolerance to 30% acetone); Lysinibacillus sphaericus [Ding 2010]
- acetophenone (mutant enzyme Q252L/E170K retains 8% of initial activity when incubated for 12 h with 10% acetophenone); Priestia megaterium [Qian 2020]
- DMSO (60%: nearly 100% activity after 1h at 25°C); Lysinibacillus sphaericus [Ding 2010]
- DMSO (enzyme exhibited high tolerance to 60% DMSO); Lysinibacillus sphaericus [Ding 2010]
- DMSO (mutant enzyme Q252L/E170K maintains more than 90% of its initial activity after incubation for 24 h at 30°C with 10% (v/v) DMSO); Priestia megaterium [Qian 2020]
- DMSO (the enzyme exhibits an extreme tolerance towards DMSO with 1% loss of activity at 50% (v/v)); Bacillus amyloliquefaciens [Pongtharangkul 2015]
- Ethanol (100%, slow decrease); Saccharolobus solfataricus [Giardina 1986]
- Ethanol (30%: nearly 100% activity after 1h at 25°C); Lysinibacillus sphaericus [Ding 2010]
- Ethanol (50% v/v, room temperature, 6 h, stable); Thermoplasma acidophilum [Smith 1989]
- Ethanol (enzyme exhibited high tolerance to 30% ethanol); Lysinibacillus sphaericus [Ding 2010]
- isopropanol (30%: nearly 100% activity after 1h at 25°C); Lysinibacillus sphaericus [Ding 2010]
- isopropanol (enzyme exhibits high tolerance to 30% isopropanol); Lysinibacillus sphaericus [Ding 2010]
- Methanol (30%: nearly 100% activity after 1h at 25°C); Lysinibacillus sphaericus [Ding 2010]
- Methanol (50% v/v, room temperature, 6 h, stable); Thermoplasma acidophilum [Smith 1989]
- Methanol (50%, 24 h, room temperature, no loss of activity); Saccharolobus solfataricus [Giardina 1986]
- Methanol (enzyme exhibited high tolerance to 30% methanol); Lysinibacillus sphaericus [Ding 2010]
- Methanol (mutant enzyme Q252L/E170K maintains more than 90% of its initial activity after incubation for 24 h at 30°C with 10% (v/v) metanol); Priestia megaterium [Qian 2020]
- n-hexane (30%: nearly 100% activity after 1h at 25°C); Lysinibacillus sphaericus [Ding 2010]
- n-hexane (enzyme exhibits high tolerance to 30% n-hexane); Lysinibacillus sphaericus [Ding 2010]
- n-hexane (the enzyme exhibits an extreme tolerance towards n-hexane with no loss of activity at 50% (v/v)); Bacillus amyloliquefaciens [Pongtharangkul 2015]
- n-hexanol (60%: nearly 100% activity after 1h at 25°C); Lysinibacillus sphaericus [Ding 2010]
- n-hexanol (enzyme exhibited high tolerance to 60% n-hexanol); Lysinibacillus sphaericus [Ding 2010]
- n-propanol (10%: nearly 100% activity after 1h at 25°C); Lysinibacillus sphaericus [Ding 2010]
- n-propanol (enzyme exhibits high tolerance to 10% n-propanol); Lysinibacillus sphaericus [Ding 2010]

Crystal structure:
- 1.7 A resoluton, four subunits are interrelated by three mutually perpendicular diad axes P,Q and R; Priestia megaterium [Yamamoto 2001]
- 2.9 A resolution, monomer comprises a central nucleotide-binding domain; Thermoplasma acidophilum [John 1994]
- batch method using ammonium sulfate as precipitant at pH 6.5 and microdialysis technique with 60% ammonium sulfate in 334 mM NAD, pH 5.8-6.8; Priestia megaterium [Pal 1987]
- hanging drop vapour diffusion method with 28% (w/v) PEG 2000, 4 mM NAD+, 40 mM sodium phosphate pH 6.0; Priestia megaterium [Yamamoto 2000]
- hanging-drop vapour diffusion; Saccharolobus solfataricus [Theodossis 2005]
- hanging-drop vapour diffusion using a mother liquor of 12% (v/v) polyethylene glycol 4000, 0.1 M MES (pH 5.8), and 3% (v/v) propan-2-ol; Saccharolobus solfataricus [Milburn 2006]
- hanging-drop vapour diffusion, 2% polyethylene glycol, pH 5.3, 0.4 mM NADP+, 3.0 A resolution, space group P6122; Thermoplasma acidophilum [Bright 1991]
- micro-seedingtechnique using PEG 2000 as a precipitant; Priestia megaterium [Yamamoto 2001]
- precipitate collected by centrifugation and dissolved in a minimal volume of 0.1 M potassium phosphate buffer, pH 7.5, 1 mM 2-mercaptoethanol; Gluconobacter oxydans [Adachi 1980]
- precipitate is dissolved in deionized water and ammonium sulfate added to 23% saturation; Sus scrofa [Thompson 1970]
- space group P21, the asymmetric unit contains two monomers; Thermus thermophilus HB8 [Kanaujia 2007]
- the crystal structures of BmGlcDH-IV in ligand-free, NADH-bound and beta-D-glucose-bound forms is determined to a resolution of 2.0 A; Priestia megaterium [Nishioka 2012]

Cloning:
- DNA and amino acid sequence determination and analysis, expression of the catalytic alpha-subunit in Escherichia coli as active water-soluble protein; Burkholderia cepacia [Inose 2003]
- DNA and amino acid sequence determination and analysis, functional expression in Escherichia coli; Saccharolobus solfataricus [Lamble 2003]
- DNA sequence determination and analysis, expression in Escherichia coli strain JM109; Bacillus subtilis, Priestia megaterium, Bacillus licheniformis [Baik 2003]
- E96K mutant enzyme; Priestia megaterium [Yamamot 1990]
- expressed as a His-tagged fusion protein; Priestia megaterium [Nishioka 2012]
- expressed in Escherichia coli; Bacillus subtilis, Saccharolobus solfataricus, Priestia megaterium, Lysinibacillus sphaericus [Hilt 1991, Milburn 2006, Yamamoto 2000, Heilmann 1988, Makino 1989, Ding 2010, Yang 2013, Park 2010]
- expressed in Escherichia coli BL21 cells; Lysinibacillus sphaericus [Lu 2014]
- expressed in Escherichia coli BL21(DE3) cells; Bacillus amyloliquefaciens, Thermoplasma acidophilum, Lysinibacillus sphaericus, Bacillus thuringiensis serovar kurstaki [Pongtharangkul 2015, Yu 2016, Ding 2013, Hyun 2016]
- expressed in Escherichia coli KP3998 cells; Priestia megaterium [Mitamura 1989]
- expressed in Escherichia coli strain BL21; Bacillus subtilis [Yun 2005]
- expressed in Escherichia coli strain JM109; Saccharolobus solfataricus, Priestia megaterium [Theodossis 2005, Baik 2005]
- expressed in Escherichia coli strain JM109 (pGDA2); Priestia megaterium [Kataoka 1998]
- expressed in Escherichia coli, isoenzymes III and IV; Priestia megaterium [Nagao 1992]
- expression in Escherichia coli; Thermus thermophilus HB8, Priestia megaterium, Saccharolobus solfataricus [Kanaujia 2007, Xu 2007, Haferkamp 2011a, Haferkamp 2011b]
- expression in Escherichia coli BL21(DE3) with a combined lac and T7 promoter; Priestia megaterium [Plz 2020]
- gene ST1704, expression in enzyme-deficient Escherichia coli strain; Sulfurisphaera tokodaii [Ohshima 2003]
- heterogeneously expressed in Escherichia coli BL21 (DE3); Bacillus sp. (in: Bacteria) [Ding 2017]
- His-tagged version expressed in Escherichia coli BL21(DE3); Lysinibacillus sphaericus [Ding 2010]
- overexpression in Escherichia coli, short-chain dehydrogenase/reductase from Thermus thermophilus HB8 and the glucose dehydrogenase from Thermoplasma acidophilum DSM 1728 are simultaneously over-expressed by heterologous expression with pETDuet; Thermoplasma acidophilum [Liu 2019]

Purification:
- 80°C, anion-exchange chromatography, hydrophobic chromatography, gel filtration with 1 mM NADP+; Thermoproteus tenax [Siebers 1997]
- ammonium sulfate, acetic acid pH 5.5, Sephadex G200, G150, crystallization; Sus scrofa [Thompson 1970]
- ammonium sulfate, DEAE-Sepharose, Blue Fractogel; Bacillus subtilis [Hilt 1991]
- ammonium sulfate, hydroxyapatite, Sephacryl S-200; Nostoc sp. [Juhasz 1986]
- ammonium sulfate, Sephacryl S-300, cation column, affinity column; Sus scrofa [Carper 1988]
- ammonium sulfate, Sepharose 6B, DEAE-Sepharose, hydroxyapatite chromatography; Halobacterium salinarum [Bhaumik 1999]
- ammonium sulfate, SP-Sephadex, Phenyl-Sepharose, Affi-Gel Blue; Saccharolobus solfataricus [Giardina 1986]
- calcium-phosphate gel, ammonium sulfate, DEAE-cellulose; Oncorhynchus mykiss [Shatton 1971]
- DEAE-cellulose, partially purified enzyme, 10 mM NAD(P)+ protects from inactivation on column; Bacillus sp. (in: Bacteria) [Yokota 1979]
- DEAE-Sephadex A-50 gel filtration; Priestia megaterium [Makino 1989]
- DEAE-Sephadex, Blue-Dextran Sepharose, DEAE-Sephadex, crystallization; Gluconobacter oxydans [Adachi 1980, Adachi 1982]
- DEAE-Sepharose CL-6B column chromatography; Priestia megaterium [Mitamura 1989]
- DEAE-Sepharose, 2',5'-ADP-Sepharose, Sephacryl; Bos taurus, Oncorhynchus mykiss [Tranulis 1994]
- expressed in Escherichia coli, introduced cystein residue at position 44, ammonium sulfate, phenyl-Sepharose, thiopropyl-Sepharose; Bacillus subtilis [Persson 1990]
- gel filtration; Saccharolobus solfataricus [Theodossis 2005]
- gel filtration on Superdex 75 26/60, anion exchange chromatography, and affinity chromatography using Reactive Red-500 dye affinity medium and an NaCl gradient of 0 to 1.5 M; Saccharolobus solfataricus [Milburn 2006]
- gel filtration, DEAE-cellulose, hydroxylapatite, omega-aminohexyl-agarose; Bacillus subtilis [Fujita 1977]
- high-pressure liquid chromatography; Priestia megaterium [Baik 2005]
- hydroxyapatite, QAE-Sephadex; Priestia megaterium [Pauly 1975]
- immobilized metal affinity chromatography; Bacillus sp. (in: Bacteria) [Ding 2017]
- immobilized metal ion affinity chromatography (Ni2+); Lysinibacillus sphaericus [Ding 2010]
- methanol extraction, Mono Q, Matrex Gel Red A, Mono P, gel filtration; Thermoplasma acidophilum [Smith 1989]
- native enzyme by gel filtration, recombinant enzyme from Escherichia coli by heat denaturation, and affinity gel chromatography; Saccharolobus solfataricus [Lamble 2003]
- Ni-NTA agarose gel filtration; Bacillus subtilis [Yun 2005]
- Ni-NTA column chromatography; Lysinibacillus sphaericus [Ding 2013]
- PrepEase histidine-tagged protein purification kits; Bacillus amyloliquefaciens [Pongtharangkul 2015]
- recombinant catalytic alpha-subunit from Escherichia coli; Burkholderia cepacia [Inose 2003]
- recombinant enzyme from Escherichia coli; Bacillus subtilis, Bacillus licheniformis [Baik 2003]
- recombinant enzyme from Escherichia coli by heat treament and 2 chromatographical steps; Sulfurisphaera tokodaii [Ohshima 2003]
- recombinant enzyme is solubilized in reverse micelles of hexadecyltrimethylammonium bromide, i.e. CTAB, in cyclohexane with n-butanol as cosurfactant; Haloferax mediterranei [Pire 2004]
- recombinant wild-type and mutant enzymes from Escherichia coli; Priestia megaterium [Baik 2003]
- Sephadex G-100 gel filtration; Priestia megaterium [Froeschle 1984]
- streptomycin treatment, ammonium sulfate, DEAE-cellulose, gel filtration, DE 52 cellulose, hydroxyl apatite, gel filtration; Corynebacterium sp. [Kobayashi 1980b]
- Triton X-100, acid treatment, ammonium sulfate, Sephacryl S-200, Sephacryl S-300, DEAE-cellulose, Sephacryl S-300; Bos taurus [Campbell 1982]
- Triton X-114, acid treatment, ammonium sulfate, Sephacryl S-200, Sephacryl S-300, SE-cellulose, DEAE-cellulose, purified enzyme contains 1.7% lipid; Sus scrofa [Carper 1983]

Renaturation:
- renaturation of enzyme denatured by urea, restores more than 90% of the original activity 60 min after dilution and after complete dialysis. Optimal temperature for refolding is 25°C; Priestia megaterium [Pauly 1977]

Application:
- analysis (enzyme can be used for glucose determination); Sulfurisphaera tokodaii [Ohshima 2003]
- analysis (usage for quantitative determination of glucose in clinical tests and in the food industry); Priestia megaterium [Baik 2003]
- analysis (use of glucose dehydrogenase in enzyme cycling method for measurement of allantoin in human serum); Priestia megaterium [Muratsubaki 2008]
- biotechnology ((±)-ethyl mandelate are important intermediates in the synthesis of numerous pharmaceuticals. Efficient routes for the production of these derivatives are highly desirable. A co-immobilization strategy is developed to overcome the issue of NADPH demand in the short-chain dehydrogenase/reductase (SDR) catalytic process. The SDR from Thermus thermophilus HB8 and the NAD(P)-dependent glucose dehydrogenase (GDH) from Thermoplasma acidophilum DSM 1728 are co-immobilized on silica gel. This dual-system offers an efficient route for the biosynthesis of (+/-)-ethyl mandelate); Thermoplasma acidophilum [Liu 2019]
- biotechnology (Escherichia coli transformants are prepared coexpressing the yeast reductase YOL151W and Bacillus GDH for the production of Ethyl (R, S)-4-chloro-3-hydroxybutanoate); Bacillus subtilis [Park 2010]
- biotechnology (azoreductase and glucose 1-dehydrogenase are coupled for both continuous generation of the cofactor NADH and azo dye removal. The results show that 85% maximum relative activity of azoreductase in an integrated enzyme system is obtained at the conditions: 1 U azoreductase: 10 U glucose 1-dehydrogenase, 250 mM glucose, 1.0 mM NAD+ and 150 microM methyl red); Lysinibacillus sphaericus [Yang 2013]
- biotechnology (co-immobilization of ketoreductase (KRED) and glucose dehydrogenase (GDH) on highly cross-linked agarose (sepharose) via affnity interaction between His-tagged enzymes (six histidine residues on the N-terminus of the protein) and agarose matrix charged with nickel (Ni2+ ions). Immobilized enzymes are applied in a set of biotransformation reactions in repeated batch flow-reactor mode. Immobilization reduces the requirement for cofactor (NADP+) and allows the use of higher substrate concentration in comparison with free enzymes); Priestia megaterium [Plz 2020]
- biotechnology (enzymatic reduction of the nicotinamide biomimetic cofactors 1-phenethyl-1,4-dihydropyridine-3-carboxamide using glucose dehydrogenase mutant I192T/V306I provides a regeneration system for artificial cofactors. The I192T/V306I mutant enzyme shows 10fold higher activity with 1-phenethyl-1,4-dihydropyridine-3-carboxamide compared with the wild-type enzyme. Using this engineered variant in combination with an enoate reductase from Thermus scotoductus results in an enzyme-coupled regeneration process for biomimetic cofactor without ribonucleotide or ribonucleotide analogue and full conversion of 10 mM 2-methylbut-2-enal with 1-phenethyl-1,4-dihydropyridine-3-carboxamide as cofactor); Saccharolobus solfataricus [Nowak 2017]
- biotechnology (larger scale production of NAD(P)H in bioreactors by usage of the enzyme, a thermostable enzyme is advantageous); Sulfurisphaera tokodaii [Ohshima 2003]
- biotechnology (production of tert-butyl (3R,5S)-6-chloro-3,5-dihydroxyhexanoate, an important chiral intermediate for the synthesis of rosuvastatin, using carbonyl reductase coupled with glucose dehydrogenase. A recombinant Escherichia coli strain harboring carbonyl reductase R9M and glucose dehydrogenase is constructed with high carbonyl reduction activity and cofactor regeneration efficiency. The recombinant Escherichia coli cells are applied for the efficient production of tert-butyl (3R,5S)-6-chloro-3,5-dihydroxyhexanoate with a substrate conversion of 98.8%, a yield of 95.6% and an enantiomeric excess of more than 99.0% under 350 g/l of tert-butyl (S)-6-chloro-5-hydroxy-3-oxohexanoate after 12 h reaction. A substrate fed-batch strategy is further employed to increase the substrate concentration to 400 g/l resulting in an enhanced product yield to 98.5% after 12 h reaction in a 1 l bioreactor. Meanwhile, the space-time yield is 1182.3 g/l*day); Exiguobacterium sibiricum [Zhang 2020]
- biotechnology (the robust stability of the enzyme makes it an attractive participant for cofactor regeneration on practical applications, especially for the catalysis implemented in acidic pH and high temperature); Bacillus sp. (in: Bacteria) [Ding 2017]
- diagnostics (enzyme can be used for glucose determination); Sulfurisphaera tokodaii [Ohshima 2003]
- diagnostics (the enzyme can be a potential diagnostic reagent for blood glucose measurement); Bacillus sp. (in: Bacteria) [Ding 2017]
- diagnostics (usage for quantitative determination of glucose in clinical tests and in the food industry); Priestia megaterium [Baik 2003]
- energy production (NAD(P)-dependent glucose dehydrogenases have high potential for use in various systems to generate electricity from biological sources for applications in implantable biomedical devices, wireless sensors, and portable electronic devices. Application in biosensors and biofuel cells. Challenges for successful implementation of biofuel cells include increasing the stability of NAD+ and NADP+, and improving the binding of these cofactors in the glucose dehydrogenase enzyme. State-of-the-art fuel cells containing NAD(P)+-dependent GDH usually need an additional unbound cofactor supply from the solution. If the cofactor could be encapsulated in a small volume close to the enzyme or connected via a small linker into the carrier matrix, its reoxidation could be facilitated. Such an encapsulation together with the enzyme could be more effective for improving the fuel cell efficiency relative to the direct electrode binding schemes. Replacing the original cofactor in the enzyme molecule with a modified nicotinamide cofactor analogue would also help to retain the enzyme activity and make the NAD+- and NADP+-dependent enzymes more attractive for applications in fuel cells and sensing devices); Aspergillus niger, Priestia megaterium, Thermoplasma acidophilum [Stolarczyk 2020]
- synthesis ((±)-ethyl mandelate are important intermediates in the synthesis of numerous pharmaceuticals. Efficient routes for the production of these derivatives are highly desirable. A co-immobilization strategy is developed to overcome the issue of NADPH demand in the short-chain dehydrogenase/reductase (SDR) catalytic process. The SDR from Thermus thermophilus HB8 and the NAD(P)-dependent glucose dehydrogenase (GDH) from Thermoplasma acidophilum DSM 1728 are co-immobilized on silica gel. This dual-system offers an efficient route for the biosynthesis of (+/-)-ethyl mandelate); Thermoplasma acidophilum [Liu 2019]

Enzyme: EC 1.1.1.47: glucose 1-dehydrogenase [NAD(P)+].

References:
[Adachi 1980] Adachi, O.; Matsushita, K.; Shinagawa, E.; Ameyama, M. Crystallization and characterization of NADP-dependent D-glucose dehydrogenase from Gluconobacter suboxydans (1980), Agric. Biol. Chem., 44, 301-308.
[Kataoka 1998] Kataoka, M.; Rohani, L.P.S.; Wada, M.; Kita, K.; Yanase, H.; Urabe, I.; Shimizu, S. Escherichia coli transformant expressing the glucose dehydrogenase gene from Bacillus megaterium as a cofactor regenerator in a chiral alcohol production system (1998), Biosci. Biotechnol. Biochem., 62, 167-169.
[Yamamoto 2001] Yamamoto, K.; Kurisi, G.; Kusunoki, M.; Tabata, S.; Urabe, I.; Osaki, S. Crystal structure of glucose dehydrogenase from Bacillus megaterium IWG3 at 1.7 A resolution (2001), J. Biochem., 129, 303-312.
[Bhaumik 1999] Bhaumik, S.R.; Sonawat, H.M. Kinetic mechanism of glucose dehydrogenase from Halobacterium salinarum (1999), Indian J. Biochem. Biophys., 36, 143-149.
[Siebers 1997] Siebers, B.; Wendisch, V.F.; Hensel, R. Carbohydrate metabolism in thermoproteus tenax: in vivo utilization of the non-phosphorylative Entner-Doudoroff pathway and characterization of its first enzyme, glucose dehydrogenase (1997), Arch. Microbiol., 168, 120-127.
[John 1994] John, J.; Crennell, S.J.; Hough, D.W.; Danson, M.J.; Taylor, G.L. The crystal structure of glucose dehydrogenase from Thermoplasma acidophilum (1994), Structure, 15, 385-393.
[Tranulis 1994] Tranulis, M.A.; Christophersen, B.; Borrebaek, B. Glucose dehydrogenase in beef (Bos taurus) and rainbow trout (Oncorhynchus mykiss) liver: a comparative study (1994), Comp. Biochem. Physiol. B, 109, 427-435.
[Nagao 1992] Nagao, T.; Mitamura, T.; Wang, X.H.; Negoro, S.; Yomo, T.; Urabe, I.; Okada, H. Cloning, nucleotide sequences, and enzymatic properties of glucose dehydrogenase isoenzymes from Bacillus megaterium IAM1030 (1992), J. Bacteriol., 174, 5013-5020.
[Bright 1991] Bright, J.R.; Mackness, R.; Danson, M.J.; Hough, D.W.; Taylor, G.L.; Towner, P. Crystallization and preliminary crystallographic study of glucose dehydrogenase from the archaebacterium Thermoplasma acidophilum (1991), J. Mol. Biol., 22, 143-144.
[Hilt 1991] Hilt, W.; Pfleidere, G.; Fortnagel, P. Glucose dehydrogenase from Bacillus subtilis expressed in Escherichia coli I: purification, characterization and comparison with glucose dehydrogenase from Bacillus megaterium (1991), Biochim. Biophys. Acta, 1076, 298-304.
[Persson 1990] Persson, M.; Bulow, L.; Mosbach, K. Purification and site-specific immobilization of genetically engineered glucose dehydrogenase on thiopropyl-sepharose (1990), FEBS Lett., 270, 41-44.
[Yamamot 1990] Yamamot, K.; Nagao, T.; Makino, Y.; Urabe, I.; Okada, H. Characterization of mutant glucose dehydrogenase with increasing stability (1990), Ann. N. Y. Acad. Sci., 613, 362-365.
[Smith 1989] Smith, L.D.; Budgen, N.; Bungard, S.J.; Danson, M.J.; Hough, D.W. Purification and characterization of glucose dehydrogenase from the thermoacidophilic archaebacterium Thermoplasma acidophilum (1989), Biochem. J., 261, 973-977.
[Carper 1988] Carper, W.R.; Groutas, W.C.; Coffin, D.B. Affinity chromatography of glucose dehydrogenase (1988), Experientia, 44, 29-32.
[Giardina 1986] Giardina, P.; DeBasia, M.G.; DeRosa, M.; Gambacort, A.; Buonocore, V. Glucose dehydrogenase from the thermoacidophilic archaebacterium Sulfolobus solfataricus (1986), Biochem. J., 239, 517-522.
[Juhasz 1986] Juhasz, A.; Csizmadia, V.; Borbely, G.; Udvardy, J.; Farkas, G.L. The pyridine nucleotide-dependent D-glucose dehydrogenase of Nostoc sp. strain Mac, a cyanobacterium, is subject to thioredoxin modulation (1986), FEBS Lett., 194, 121-125.
[Maurer 1985] Maurer, E.; Pfleiderer, G. Reversible pH-induced dissociation of glucose dehydrogenase from Bacillus megaterium. I. Conformational and functional changes (1985), Biochim. Biophys. Acta, 827, 381-388.
[Carper 1983] Carper, W.R.; Campbell, D.P.; Morrical, S.W.; Thompson, R.E. Characterization studies of glucose dehydrogenase (1983), Experientia, 39, 1295-1297.
[Ramaley 1983] Ramaley, R.F.; Vasantha, N. Glycerol protection and purification of Bacillus subtilis glucose dehydrogenase (1983), J. Biol. Chem., 258, 12558-12565.
[Thompson 1983] Thompson, R.E.; Morrical, S.W.; Campbell, D.P.; Carper, W.R. Guanidinium- and temperature-induced conformational changes in glucose dehydrogenase (1983), Biochim. Biophys. Acta, 745, 279-284.
[Adachi 1982] Adachi, O.; Ameyama, M. D-glucose dehydrogenase from Gluconobacter suboxydans (1982), Methods Enzymol., 89, 159-163.
[Campbell 1982] Campbell, D.P.; Carper, W.R.; Thompson, R.E. Bovine liver glucose dehydrogenase: isolation and characterization (1982), Arch. Biochem. Biophys., 215, 289-301.
[Kobayashi 1980b] Kobayashi, Y.; Horikoshi, K. Purification and properties of NAD-dependent D-glucose dehydrogenase produced by alkalophilic Crynebacterium sp. No. 93-1 (1980), Agric. Biol. Chem., 44, 2261-2269.
[Yokota 1979] Yokota, A.; Sasajima, K.; Yoneda, M. Reactivation of inactivated D-glucose dehydrogenase of a Bacillus species by pyridine and adenine nucleotides (1979), Agric. Biol. Chem., 43, 271-278.
[Fujita 1977] Fujita, Y.; Ramaley, R.; Freese, E. Location and properties of glucose dehydrogenase in sporulating cells and spores of Bacillus subtilis (1977), J. Bacteriol., 132, 282-293.
[Pauly 1977] Pauly, H.E.; Pfleiderer, G. Conformational and functional aspects of the reversible dissociation and denaturation of glucose dehydrogenase (1977), Biochemistry, 16, 4599-4604.
[Pauly 1975] Pauly, H.E.; Pfleiderer, G. D-Glucose dehydrogenase from Bacillus megaterium M1286: purification, properties and structure (1975), Hoppe-Seyler's Z. Physiol. Chem., 356, 1613-1623.
[Shatton 1971] Shatton, J.B.; Halver, J.E.; Weinhouse, S. Glucose (hexose 6-phosphate) dehydrogenase in liver of rainbow trout (1971), J. Biol. Chem., 246, 4878-4885.
[Thompson 1970] Thompson, R.E.; Carper, W.R. Glucose dehydrogenase from pig liver. I. Isolation and purification (1970), Biochim. Biophys. Acta, 198, 397-406.
[Baik 2003] Baik, S.H.; Ide, T.; Yoshida, H.; Kagami, O.; Harayama, S. Significantly enhanced stability of glucose dehydrogenase by directed evolution (2003), Appl. Microbiol. Biotechnol., 61, 329-335.
[Pire 2004] Pire, C.; Marhuenda-Egea, F.C.; Esclapez, J.; Alcaraz, L.; Ferrer, J.; Bonete, M.J. Stability and enzymatic studies of glucose dehydrogenase from the archaeon Haloferax mediterranei in reverse micelles (2004), Biocatal. Biotransform., 22, 17-23.
[Inose 2003] Inose, K.; Fujikawa, M.; Yamazaki, T.; Kojima, K.; Sode, K. Cloning and expression of the gene encoding catalytic subunit of thermostable glucose dehydrogenase from Burkholderia cepacia in Escherichia coli (2003), Biochim. Biophys. Acta, 1645, 133-138.
[Lamble 2003] Lamble, H.J.; Heyer, N.I.; Bull, S.D.; Hough, D.W.; Danson, M.J. Metabolic pathway promiscuity in the archaeon Sulfolobus solfataricus revealed by studies on glucose dehydrogenase and 2-keto-3-deoxygluconate aldolase (2003), J. Biol. Chem., 278, 34066-34072.
[Ohshima 2003] Ohshima, T.; Ito, Y.; Sakuraba, H.; Goda, S.; Kawarabayasi, Y. The Sulfolobus tokodaii gene ST1704 codes highly thermostable glucose dehydrogenase (2003), J. Mol. Catal. B, 23, 281-289.
[Theodossis 2005] Theodossis, A.; Milburn, C.C.; Heyer, N.I.; Lamble, H.J.; Hough, D.W.; Danson, M.J.; Taylor, G.L. Preliminary crystallographic studies of glucose dehydrogenase from the promiscuous Entner-Doudoroff pathway in the hyperthermophilic archaeon Sulfolobus solfataricus (2005), Acta Crystallogr. Sect. F, F61, 112-115.
[Yun 2005] Yun, H.; Choi, H.L.; Fadnavis, N.W.; Kim, B.G. Stereospecific synthesis of (R)-2-hydroxy carboxylic acids using recombinant E. coli BL21 overexpressing YiaE from Escherichia coli K12 and glucose dehydrogenase from Bacillus subtilis (2005), Biotechnol. Prog., 21, 366-371.
[Milburn 2006] Milburn, C.C.; Lamble, H.J.; Theodossis, A.; Bull, S.D.; Hough, D.W.; Danson, M.J.; Taylor, G.L. The structural basis of substrate promiscuity in glucose dehydrogenase from the hyperthermophilic archaeon Sulfolobus solfataricus (2006), J. Biol. Chem., 281, 14796-14804.
[Yamamoto 2000] Yamamoto, K.; Kusunoki, M.; Urabe, I.; Tabata, S.; Osaki, S. Crystallization and preliminary X-ray analysis of glucose dehydrogenase from Bacillus megaterium IWG3 (2000), Acta Crystallogr. Sect. D, 56, 1443-1445.
[Baik 2005] Baik, S.H.; Michel, F.; Aghajari, N.; Haser, R.; Harayama, S. Cooperative effect of two surface amino acid mutations (Q252L and E170K) in glucose dehydrogenase from Bacillus megaterium IWG3 on stabilization of its oligomeric state (2005), Appl. Environ. Microbiol., 71, 3285-3293.
[Froeschle 1984] Froeschle, M.; Ulmer, W.; Jany, K.D. Tyrosine modification of glucose dehydrogenase from Bacillus megaterium. Effect of tetranitromethane on the enzyme in the tetrameric and monomeric state (1984), Eur. J. Biochem., 142, 533-540.
[Pal 1987] Pal, G.P.; Jany, K.D.; Saenger, W. Crystallization of and X-ray investigations on glucose dehydrogenase from Bacillus megaterium (1987), Eur. J. Biochem., 167, 123-124.
[Heilmann 1988] Heilmann, H.J.; Maegert, H.J.; Gassen, H.G. Identification and isolation of glucose dehydrogenase genes of Bacillus megaterium M1286 and their expression in Escherichia coli (1988), Eur. J. Biochem., 174, 485-490.
[Mitamura 1989] Mitamura, T.; Urabe, I.; Okada, H. Enzymatic properties of isozymes and variants of glucose dehydrogenase from Bacillus megaterium (1989), Eur. J. Biochem., 186, 389-393.
[Makino 1989] Makino, Y.; Negoro, S.; Urabe, I.; Okada, H. Stability-increasing mutants of glucose dehydrogenase from Bacillus megaterium IWG3 (1989), J. Biol. Chem., 264, 6381-6385.
[Kanaujia 2007] Kanaujia, S.P.; Ranjani, C.V.; Jeyakanthan, J.; Nishida, M.; Kitamura, Y.; Baba, S.; Ebihara, A.; Shimizu, N.; Nakagawa, N.; Shinkai, A.; Yamamoto, M.; Kuramitsu, S.; Shiro, Y.; Sekar, K.; Yokoyama, S. Preliminary X-ray crystallographic study of glucose dehydrogenase from Thermus thermophilus HB8 (2007), Acta Crystallogr. Sect. F, 63, 446-448.
[Muratsubaki 2008] Muratsubaki, H.; Enomoto, K.; Soejima, A.; Satake, K. An enzyme cycling method for measurement of allantoin in human serum (2008), Anal. Biochem., 378, 65-70.
[Xu 2007] Xu, Z.; Jing, K.; Liu, Y.; Cen, P. High-level expression of recombinant glucose dehydrogenase and its application in NADPH regeneration (2007), J. Ind. Microbiol. Biotechnol., 34, 83-90.
[Ding 2010] Ding, H.T.; Du, Y.Q.; Liu, D.F.; Li, Z.L.; Chen, X.J.; Zhao, Y.H. Cloning and expression in E. coli of an organic solvent-tolerant and alkali-resistant glucose 1-dehydrogenase from Lysinibacillus sphaericus G10 (2010), Biores. Technol., 102, 1528-1536.
[Haferkamp 2011a] Haferkamp, P.; Kutschki, S.; Treichel, J.; Hemeda, H.; Sewczyk, K.; Hoffmann, D.; Zaparty, M.; Siebers, B. An additional glucose dehydrogenase from Sulfolobus solfataricus: fine-tuning of sugar degradation? (2011), Biochem. Soc. Trans., 39, 77-81.
[Yang 2013] Yang, Y.; Wei, B.; Zhao, Y.; Wang, J. Construction of an integrated enzyme system consisting azoreductase and glucose 1-dehydrogenase for dye removal (2013), Biores. Technol., 130, 517-521.
[Nishioka 2012] Nishioka, T.; Yasutake, Y.; Nishiya, Y.; Tamura, T. Structure-guided mutagenesis for the improvement of substrate specificity of Bacillus megaterium glucose 1-dehydrogenase IV (2012), FEBS J., 279, 3264-3275.
[Park 2010] Park, H.J.; Jung, J.; Choi, H.; Uhm, K.N.; Kim, H.K. Enantioselective bioconversion using Escherichia coli cells expressing Saccharomyces cerevisiae reductase and Bacillus subtilis glucose dehydrogenase (2010), J. Microbiol. Biotechnol., 20, 1300-6.
[Haferkamp 2011b] Haferkamp, P. Biochemical studies of enzymes involved in glycolysis of the thermoacidophilic crenarchaeon Sulfolobus solfataricus (2011), PH. D. Thesis Universität Duisburg-Essen, 2011, 0000.
[Pongtharangkul 2015] Pongtharangkul, T.; Chuekitkumchorn, P.; Suwanampa, N.; Payongsri, P.; Honda, K.; Panbangred, W. Kinetic properties and stability of glucose dehydrogenase from Bacillus amyloliquefaciens SB5 and its potential for cofactor regeneration (2015), AMB Express, 5, 68.
[Yu 2016] Yu, T.; Li, J.; Zhu, L.; Hu, D.; Deng, C.; Cai, Y.; Wu, M. Reduction of m-chlorophenacyl chloride coupled with regeneration of NADPH by recombinant Escherichia coli cells co-expressing both carbonyl reductase and glucose 1-dehydrogenase (2016), Ann. Microbiol., 66, 343-350.
[Ding 2013] Ding, H.; Gao, F.; Liu, D.; Li, Z.; Xu, X.; Wu, M.; Zhao, Y. Significant improvement of thermal stability of glucose 1-dehydrogenase by introducing disulfide bonds at the tetramer interface (2013), Enzyme Microb. Technol., 53, 365-372.
[Lu 2014] Lu, L.; Yang, Y.; Lin, H.; Gao, F.; Zhao, Y. Construction, expression and characterization of fusion enzyme containing azoreductase and glucose 1-dehydrogenase for dye removal (2014), Int. Biodeter. Biodegrad., 87, 81-86.
[Hyun 2016] Hyun, J.; Abigail, M.; Choo, J.W.; Ryu, J.; Kim, H.K. Effects of N-/C-terminal extra tags on the optimal reaction conditions, activity, and quaternary structure of Bacillus thuringiensis glucose 1-dehydrogenase (2016), J. Microbiol. Biotechnol., 26, 1708-1716.
[Nowak 2017] Nowak, C.; Pick, A.; Lommes, P.; Sieber, V. Enzymatic reduction of nicotinamide biomimetic cofactors using an engineered glucose dehydrogenase providing a regeneration system for artificial cofactors (2017), ACS Catal., 7, 5202-5208 .
[Stolarczyk 2020] Stolarczyk, K.; Rogalski, J.; Bilewicz, R. NAD(P)-dependent glucose dehydrogenase applications for biosensors, bioelectrodes, and biofuel cells (2020), Bioelectrochemistry, 135, 107574 .
[Zhang 2020] Zhang, X.; Zheng, L.; Wu, D.; Zhou, R.; Liu, Z.; Zheng, Y. Production of tert-butyl (3R,5S)-6-chloro-3,5-dihydroxyhexanoate using carbonyl reductase coupled with glucose dehydrogenase with high space-time yield (2020), Biotechnol. Prog., 36, e2900 .
[Liu 2019] Liu, X.; Du, X.; Feng, J.; Wu, M.; Lin, J.; Guan, J.; Wang, T.; Zhang, Z. Co-immobilization of short-chain dehydrogenase/reductase and glucose dehydrogenase for the efficient production of (±)-ethyl mandelate (2019), Catal. Lett., 149, 1710-1720 .
[Qian 2020] Qian, W.; Ou, L.; Li, C.; Pan, J.; Xu, J.; Chen, Q.; Zheng, G. Evolution of glucose dehydrogenase for cofactor regeneration in bioredox processes with denaturing agents (2020), ChemBioChem, 21, 2680-2688 .
[Plz 2020] Plz, M.; Petrovicova, T.; Rebros, M. Semi-continuous flow biocatalysis with affinity co-immobilized ketoreductase and glucose dehydrogenase (2020), Molecules, 25, 4278 .
[Ding 2017] Ding, H.; Gao, F.; Yu, Y.; Chen, B. Biochemical and computational insights on a novel acid-resistant and thermal-stable glucose 1-dehydrogenase (2017), Int. J. Mol. Sci., 18, 1198 .